MNXR169820: aromatic aldoxime N-monooxygenase

Reaction: reduced [NADPH--hemoprotein reductase] + (E)-(indol-3-yl)acetaldehyde oxime + glutathione + O2 = oxidized [NADPH--hemoprotein reductase] + (E)-1-(glutathione-S-yl)-2-(1H-indol-3-yl)acetohydroximate + 2 H2O
Not balanced or not checked.
Compounds:
- reduced [NADPH--hemoprotein reductase] (MNXM1090405; rheaG:11964)
- (E)-(indol-3-yl)acetaldehyde oxime (MNXM1364301; chebi:17545), C10H10N2O, charge 0, SMILES O/N=C/CC1=CNC2=C1C=CC=C2
- glutathione (MNXM490899; chebi:57925), C10H16N3O6S, charge -1, SMILES [NH3+][C@@H](CCC(=O)N[C@@H](CS)C(=O)NCC(=O)[O-])C(=O)[O-]
- O2 (MNXM735438; chebi:15379), O2, charge 0, SMILES O=O
- oxidized [NADPH--hemoprotein reductase] (MNXM1090406; rheaG:11965)
- (E)-1-(glutathione-S-yl)-2-(1H-indol-3-yl)acetohydroximate (MNXM1365502; chebi:136444), C20H24N5O7S, charge -1, SMILES [NH3+][C@@H](CCC(=O)N[C@@H](CS/C(CC1=CNC2=C1C=CC=C2)=N/O)C(=O)NCC(=O)[O-])C(=O)[O-]
- H2O (WATER; mnx:WATER), H2O, charge 0, SMILES [H]O[H]
EC numbers: 1.14.14.45 (aromatic aldoxime N-monooxygenase)

The same reaction in each source database:
- Rhea 52180: (E)-(indol-3-yl)acetaldehyde oxime + glutathione + reduced [NADPH--hemoprotein reductase] + O2 = (E)-1-(glutathione-S-yl)-2-(1H-indol-3-yl)acetohydroximate + oxidized [NADPH--hemoprotein reductase] + 2 H2O + H(+)
